Pathway: fatty acid metabolism
Organism: Spinacia oleracea (Spinach)

Class: Lipid metabolism

Member: Stearoyl-[acyl-carrier-protein] 9-desaturase, chloroplastic, UniProt P28645, EC 1.14.19.2
  octadecanoyl-[ACP] + 2 reduced [2Fe-2S]-[ferredoxin] + O2 + 2 H(+) = (9Z)-octadecenoyl-[ACP] + 2 oxidized [2Fe-2S]-[ferredoxin] + 2 H2O [RHEA:11776]
  Cofactors: Fe(2+)
  Location: Plastid, chloroplast. Plastid
